Automatic matches of the figure's words to Homo sapiens gene names (unchecked): SKI, HGS, CDC42, ROCK1, SMAD2, ITCH, MAFA, SMAD3, APC, FOS, MMP12, TERT, TNC

Caption: TGF-β pathway in NetSlim. The TGF-β pathway map represents the molecular reactions induced by the binding of TGF-β 1 to TGF-β receptor complex. The annotated NetSlim pathway for TGF-β possesses 121 proteins involved in 252 reactions with 173 molecular associations, 60 enzyme catalysis reactions and 19 translocation events. The nodes and edges represent the molecules and their reactions, respectively. A key for the various symbols, colors and abbreviations used in the pathway diagram is provided.
Paper: NetSlim: high-confidence curated signaling maps. Rajesh Raju, et al. Database (Oxford). 2011;2011:bar032. PMC3263596, F3
Pathway figure: TGFB pathway in NetSlim
